Surf1: innate immunity interactions
Curated in InnateDB. Organism: Mus musculus.

Stat4 interacts with Surf1 (transcriptional regulation; Surf1 dna). chromatin immunoprecipitation array, CD4-positive helper T cell, PMID 19710469